Type: protein
Organism: Homo sapiens

Curated causal relations that act on it:
1. SAG (S-arrestin) stabilizes [this protein] by binding.
  Evidence (PMID 25216516; Homo sapiens, HEK-293 cell): Here we report that NEDD4-1, a HECT domain-containing E3 ubiquitin ligase, binds via its HECT domain directly with SAG's C-terminal RING domain and ubiquitylates SAG for proteasome-mediated. We also found that SAG bridges NEDD4-1 via its C-terminus and CUL-5 via its N-terminus to form a NEDD4-1/SAG/CUL-5 tri-complex. Biologically, NEDD4-1 overexpression sensitizes cancer cells to etoposide-induced apoptosis by reducing SAG levels through targeted degradation. Thus, SAG is added to a growing list of NEDD4-1 substrates and mediates its biological function. degradation.
2. SOCS4 (Suppressor of cytokine signaling 4) up-regulates the activity of [this protein] by binding.
  Evidence (PMID 24210661; Chlorocebus aethiops, COS-7 cell): SOCS7 promotes Dab1 polyubiquitylation and degradation. SOCS7-CRL5 complexes stimulate the ubiquitylation and turnover of Dab1. SOCS7, a CRL5 substrate adaptor protein, is also required for neocortical layering. SOCS7-CRL5 complexes stimulate the ubiquitylation and turnover of Dab1.
3. NAE (complex: NAE1, UBA3) up-regulates the activity of [this protein] by neddylation.
  Evidence (PMID 25504797; Homo sapiens): The family of cullin proteins is the most established target for NEDD8. In humans, it is composed of seven cullins (Cul1, 2, 3, 4A, 4B, 5 and 7), whereas PARC (CUL9) and APC2 (component of the anaphase promoting complex APC) contain a cullin-homology domain. All cullins are modified with NEDD8The role of cullin NEDDylation is to enhance the activity of the CRLs and subsequent ubiquitination and degradation of the regulated substrates.
4. PRKACA (cAMP-dependent protein kinase catalytic subunit alpha) up-regulates the activity of [this protein] by phosphorylation at Ser730 (MKMRKKIsNAQLQTE).
  Evidence (PMID 10898738; Chlorocebus aethiops, COS-7 cell): Elimination of the S730 but not the T325 PKA phosphorylation site of VACM-1 resulted in a complete inhibition of the VACM-1 activity, thus suggesting a direct effect of PKA on the VACM-1 receptor.

Regulated entity: CUL5
Identifier: Q93034
Protein name: Cullin-5